(4-chloro-2-((2-methyl-5-(propylsulfonyl)phenyl)ethynyl)phenoxy)acetic acid
Homo sapiens, Comparative Toxicogenomics Database, MeSH C568957

(4-chloro-2-((2-methyl-5-(propylsulfonyl)phenyl)ethynyl)phenoxy)acetic acid binds to protein:
- PTGDR2 (PMID 21916510)
